Regulog: BioR - Rhodobacterales
Species: Rhodobacterales
Database: RegPrecise 3
Biological process: Biotin biosynthesis
Regulator family: GntR/Others
Regulator type: Transcription factor
Regulation mode: repressor
Genomes: Silicibacter TM1040 (3 genes); Sulfitobacter sp. EE-36 (3 genes); Silicibacter pomeroyi DSS-3 (3 genes); Rhodobacter sphaeroides 2.4.1 (3 genes); Roseobacter sp. MED193 (4 genes); Paracoccus denitrificans PD1222 (10 genes)
Most common sites: TTATCTATAA, TTATAGATAG, TTATAGATAA, CTATCTATAA, TTATAGATGG, ATATCTATAA

Regulated gene orthologs, most conserved first:
- bioY (Substrate-specific component BioY of biotin ECF transporter): 5 of 6 genomes (TM1040_3659, EE36_13898, SPO3339, RSP_1924, Pden_1432)
- bioB (Biotin synthase (EC 2.8.1.6)): 5 of 6 genomes (EE36_13893, SPO3338, RSP_1923, MED193_07723, Pden_2916)
- bioR (Biotin metabolism regulatory protein BioR, GntR family): 4 of 6 genomes (EE36_13903, SPO3340, RSP_1925, Pden_2922)
- bioF (8-amino-7-oxononanoate synthase (EC 2.3.1.47)): 2 of 6 genomes (MED193_07718, Pden_2917)
- bioD (Dethiobiotin synthetase (EC 6.3.3.3)): 2 of 6 genomes (MED193_07713, Pden_2918)
- bioA (Adenosylmethionine-8-amino-7-oxononanoate aminotransferase (EC 2.6.1.62)): 2 of 6 genomes (MED193_07708, Pden_2919)
- bioM (ATPase component BioM of energizing module of biotin ECF transporter): 1 of 6 genomes (TM1040_3661)
- bioN (Transmembrane component BioN of energizing module of biotin ECF transporter): 1 of 6 genomes (TM1040_3660)
- bioG (Biotin synthesis protein bioG): 1 of 6 genomes (Pden_2920)
- bioC (Biotin synthesis protein bioC): 1 of 6 genomes (Pden_2921)
